# CHRNA3+CHRNA5+CHRNB4
Organism: Homo sapiens
Identifier: complex of P30532_P30926_P32297

Regulation collected from pathway and interaction resources:
Signalling regulators without a cited paper, each acts on CHRNA3+CHRNA5+CHRNB4: CHAT [CellPhoneDB]

Intercellular roles and location: cell surface, ion channel, plasma membrane, receptor, transmembrane, transporter